Reaction: Umbelliferone + Dimethylallyl diphosphate <=> Osthenol + Diphosphate
KEGG reaction R09000

Equation:
Umbelliferone + Dimethylallyl diphosphate <=> Osthenol + Diphosphate

Compounds:
- Diphosphate (C00013, H4P2O7)
- Dimethylallyl diphosphate (C00235, C5H12O7P2)
- Umbelliferone (C09315, C9H6O3)
- Osthenol (C18080, C14H14O3)

Pathways:
- Biosynthesis of various plant secondary metabolites (map00999)
- Biosynthesis of secondary metabolites (map01110)

Enzymes:
- umbelliferone 6-dimethylallyltransferase (EC 2.5.1.139)

Orthologs:
- umbelliferone 6-dimethylallyltransferase (PT, K21588)
